SNORD115-19 (Homo sapiens): relations recorded in Comparative Toxicogenomics Database

SNORD115-19 is affected by benzo[a]pyrene [PMID 27901495].